ZNF593: pathway-derived functional interactions
Reactome functional interaction network. Organism: Homo sapiens.

ZNF593 is acted on by [expression control] CTCF, JUN, JUND, MYC, ZNF263.